glyceryl 2-arachidonate
Homo sapiens, Comparative Toxicogenomics Database, MeSH C094503

Glyceryl 2-arachidonate results in increased expression of mRNA:
- CREB3L3, CYP27A1, CYP7A1, CYP8B1 (PMID 23894352)
- ATF4, DDIT3, HSPA5 (PMID 32357311)

Glyceryl 2-arachidonate results in increased expression of protein:
- CCL2, CXCL8 (PMID 15115777)
- DDIT3 (PMID 29441458)

Glyceryl 2-arachidonate analog results in increased expression of protein:
- CXCL8 (PMID 15115777)

Glyceryl 2-arachidonate results in increased phosphorylation of protein:
- EIF2S1 (PMID 32357311)

Glyceryl 2-arachidonate results in increased cleavage of protein:
- PARP1 (PMID 29441458)

Glyceryl 2-arachidonate metabolite binds to protein:
- PPARG (PMID 21511917)

Glyceryl 2-arachidonate metabolite results in increased expression of mRNA:
- PPARG (PMID 21511917)

Interactions in context:
- glyceryl 2-arachidonate affects the reaction [CNR1 protein affects the localization of ARRB1 protein] (PMID 31024316)
- glyceryl 2-arachidonate promotes the reaction [CNR2 protein affects the localization of ARRB1 protein] (PMID 31024316)
- GRK2 protein promotes the reaction [glyceryl 2-arachidonate affects the reaction [CNR1 protein affects the localization of ARRB1 protein]] (PMID 31024316)
- glyceryl 2-arachidonate promotes the reaction [CNR1 protein affects the localization of ARRB2 protein] (PMID 31024316)
- glyceryl 2-arachidonate promotes the reaction [CNR2 protein affects the localization of ARRB2 protein] (PMID 31024316)
- [GRK2 protein co-treated with glyceryl 2-arachidonate] affects the reaction [CNR1 protein affects the localization of ARRB2 protein] (PMID 31024316)
- [GRK2 protein co-treated with glyceryl 2-arachidonate] promotes the reaction [CNR2 protein affects the localization of ARRB2 protein] (PMID 31024316)
- iodopravadoline inhibits the reaction [glyceryl 2-arachidonate results in increased expression of ATF4 mRNA] (PMID 32357311)
- CES1 protein results in increased hydrolysis of glyceryl 2-arachidonate (PMID 21049984)
- [CES1 protein results in increased hydrolysis of glyceryl 2-arachidonate] which results in increased chemical synthesis of Arachidonic Acid (PMID 21049984)
- CES2 protein results in increased hydrolysis of glyceryl 2-arachidonate (PMID 21049984)
- [CES2 protein results in increased hydrolysis of glyceryl 2-arachidonate] which results in increased chemical synthesis of Arachidonic Acid (PMID 21049984)
- CNR1 gene mutant form inhibits the reaction [glyceryl 2-arachidonate results in increased expression of CYP27A1 mRNA] (PMID 23894352)
- CNR1 gene mutant form inhibits the reaction [glyceryl 2-arachidonate results in increased expression of CYP7A1 mRNA] (PMID 23894352)
- CNR1 gene mutant form inhibits the reaction [glyceryl 2-arachidonate results in increased expression of CYP8B1 mRNA] (PMID 23894352)
- CNR2 gene SNP affects the susceptibility to glyceryl 2-arachidonate (PMID 20124950)
- CNR2 protein affects the reaction [glyceryl 2-arachidonate results in increased expression of CXCL8 protein] (PMID 15115777)
- CNR2 protein affects the reaction [glyceryl 2-arachidonate results in increased transport of Calcium] (PMID 10617657)
- glyceryl 2-arachidonate binds to and results in increased activity of CNR2 protein (PMID 30102254)
- Pertussis Toxin inhibits the reaction [CNR2 protein affects the reaction [glyceryl 2-arachidonate results in increased transport of Calcium]] (PMID 10617657)
- [SR 144528 binds to and results in increased activity of CNR2 protein] inhibits the reaction [glyceryl 2-arachidonate results in increased expression of CXCL8 protein] (PMID 15115777)
- SR 144528 inhibits the reaction [CNR2 protein affects the reaction [glyceryl 2-arachidonate results in increased transport of Calcium]] (PMID 10617657)
- glyceryl 2-arachidonate promotes the reaction [CREB3L3 protein binds to CYP27A1 promoter] (PMID 23894352)
- glyceryl 2-arachidonate promotes the reaction [CREB3L3 protein binds to CYP7A1 promoter] (PMID 23894352)
- INS protein inhibits the reaction [glyceryl 2-arachidonate promotes the reaction [CREB3L3 protein binds to CYP27A1 promoter]] (PMID 23894352)
- INS protein inhibits the reaction [glyceryl 2-arachidonate promotes the reaction [CREB3L3 protein binds to CYP7A1 promoter]] (PMID 23894352)
- INS protein inhibits the reaction [glyceryl 2-arachidonate results in increased expression of CREB3L3 mRNA] (PMID 23894352)
- INS protein inhibits the reaction [glyceryl 2-arachidonate results in increased expression of CYP27A1 mRNA] (PMID 23894352)
- INS protein inhibits the reaction [glyceryl 2-arachidonate results in increased expression of CYP7A1 mRNA] (PMID 23894352)
- iodopravadoline inhibits the reaction [glyceryl 2-arachidonate results in increased expression of DDIT3 mRNA] (PMID 32357311)
- iodopravadoline inhibits the reaction [glyceryl 2-arachidonate results in increased expression of DDIT3 protein] (PMID 32357311)
- GSK2656157 inhibits the reaction [glyceryl 2-arachidonate results in increased phosphorylation of EIF2S1 protein] (PMID 32357311)
- iodopravadoline inhibits the reaction [glyceryl 2-arachidonate results in increased phosphorylation of EIF2S1 protein] (PMID 32357311)
- ESRRG protein results in increased abundance of glyceryl 2-arachidonate (PMID 31912162)
- glyceryl 2-arachidonate metabolite inhibits the reaction [[Tetradecanoylphorbol Acetate co-treated with Calcium Ionophores] results in increased secretion of IL2 protein] (PMID 21511917)
- T 0070907 inhibits the reaction [glyceryl 2-arachidonate metabolite inhibits the reaction [[Tetradecanoylphorbol Acetate co-treated with Calcium Ionophores] results in increased secretion of IL2 protein]] (PMID 21511917)
- GSK2656157 inhibits the reaction [glyceryl 2-arachidonate results in increased cleavage of PARP1 protein] (PMID 32357311)
- T 0070907 inhibits the reaction [glyceryl 2-arachidonate metabolite results in increased expression of PPARG mRNA] (PMID 21511917)
- glyceryl 2-arachidonate inhibits the reaction [[Tetradecanoylphorbol Acetate co-treated with Calcium Ionophores] results in increased expression of PTGS2 mRNA] (PMID 21511917)
- Ibuprofen inhibits the reaction [PTGS2 protein results in increased metabolism of glyceryl 2-arachidonate] (PMID 18297109)
- PTGS2 protein results in increased metabolism of glyceryl 2-arachidonate (PMID 18297109)
- TRPV1 protein affects the susceptibility to glyceryl 2-arachidonate (PMID 21949157)

Effects on cell and tissue processes:
- glyceryl 2-arachidonate results in increased apoptotic chromosome condensation, in Endometrium, Cell Line, Tumor (PMID 29441458)
- CNR1 gene inhibits the reaction [NPR-19 gene mutant form inhibits the reaction [glyceryl 2-arachidonate results in decreased behavioral response to chemical pain]] (PMID 28188220)
- [glyceryl 2-arachidonate results in decreased cellular response to amyloid-beta] which results in decreased cell death, in Neurons, Cell Line, Tumor (PMID 31104297)
- Egtazic Acid inhibits the reaction [[lipopolysaccharide, Escherichia coli O111 B4 affects cellular calcium ion homeostasis] which results in increased abundance of glyceryl 2-arachidonate], in Lung, Macrophages, Cells, Cultured, Intracellular Space (PMID 26467187)
- [lipopolysaccharide, Escherichia coli O111 B4 affects cellular calcium ion homeostasis] which results in increased abundance of glyceryl 2-arachidonate, in Lung, Macrophages, Cells, Cultured, Intracellular Space (PMID 26467187)
- glyceryl 2-arachidonate results in decreased cellular metabolic process, in Endometrium, Cell Line, Tumor (PMID 29441458)
- glyceryl 2-arachidonate results in decreased cellular response to amyloid-beta, in Neurons, Cell Line, Tumor (PMID 31104297)
- [Hydrogen Peroxide affects endocannabinoid signaling pathway] which results in decreased abundance of glyceryl 2-arachidonate, in Fibroblasts, Cells, Cultured (PMID 28285367)
- glyceryl 2-arachidonate affects reactive oxygen species metabolic process, in Trophoblasts, Cell Line, Tumor (PMID 32357311)
- glyceryl 2-arachidonate affects reactive oxygen species metabolic process, in Endometrium, Cell Line, Tumor (PMID 29441458)
- [glyceryl 2-arachidonate affects reactive oxygen species metabolic process] which results in increased abundance of Reactive Oxygen Species, in Trophoblasts, Cell Line, Tumor (PMID 32357311)
- [glyceryl 2-arachidonate affects reactive oxygen species metabolic process] which results in increased abundance of Reactive Oxygen Species, in Endometrium, Cell Line, Tumor (PMID 29441458)
- GSK2656157 inhibits the reaction [[glyceryl 2-arachidonate affects reactive oxygen species metabolic process] which results in increased abundance of Reactive Oxygen Species], in Trophoblasts, Cell Line, Tumor (PMID 32357311)
- iodopravadoline inhibits the reaction [[glyceryl 2-arachidonate affects reactive oxygen species metabolic process] which results in increased abundance of Reactive Oxygen Species], in Endometrium, Cell Line, Tumor (PMID 29441458)
- [arachidonyl-2-chloroethylamide results in increased xenobiotic metabolic process] which results in increased abundance of glyceryl 2-arachidonate, in Hep G2 Cells (PMID 31912162)
